GPHN: innate immunity interactions
Curated in InnateDB. Organism: Homo sapiens.

MTOR interacts with GPHN (physical association). pull down, kidney cell line, PMID 10325225; affinity chromatography technology, PMID 10325225